Molecular mechanism of ferulic acid and its derivatives in tumor progression
Molecular mechanism of ferulic acid and its derivatives in tumor progression. Xingxun Bao, et al. Pharmacol Rep. 2023;75(4):891-906. PMC10374777, F2

Mechanism of FA and its derivatives inhibiting tumor cell proliferation. FA can inhibit cell proliferation by increasing the gene expression of TP53 and decreasing the gene expression of CDK2, CDK4, and CDK6, thereby leading to cell cycle arrest. It also reduces the expression levels of IL-4, PDGF, and GM-CSF and the phosphorylation level of JAK2/STAT6 and inhibits the JAK2/STAT6 signaling pathway to suppress cell proliferation and metastasis. FA inhibits casein kinase 2 (CK2)-induced phosphorylation of tyrosinase, thereby inhibiting the activation of NF-κB. FA reduces the phosphorylation of Akt and PI3K and inhibits the activation of the PI3K/AKT pathway. PI3K phosphatidylinositol 3 kinase, AKT protein kinase B, mTOR mammalian target of rapamycin, TP53 tumor protein 53, CDK cyclin-dependent kinases, JAK Janus kinase, STAT signal transduction and transcriptional activator, TNF-α tumor necrosis factor-α, Bax Bcl-2-associated X, PCNA proliferating cell nuclear antigen, PDGF platelet-derived growth factor, GM-CSF granulocyte–macrophage colony-stimulating factor, NF-κB nuclear factor-k-gene binding, IL interleukin

Automatic matches of the figure's words to Homo sapiens gene names (unchecked): MTOR, TP53, CCND1, STAT6, CDK2, CDK4, CDK6, JAK2, BAX, PCNA
